Reaction: 1,2-Diacyl-sn-glycerol(18:2(9Z,12Z)/16:0) (MNXM1091552) + Phosphatidylcholine(22:6(4Z,7Z,10Z,13Z,16Z,19Z)/16:1(9Z)) (MNXM1093811) = 1-22:6(4Z,7Z,10Z,13Z,16Z,19Z)-2-lysophosphatidylcholine (MNXM1091655) + Triacylglycerol (18:2(9Z,12Z)/16:0/16:1(9Z)) (MNXM1094222)
Not balanced or not checked.

The same reaction in each source database:
- BiGG: 1-22:6(4Z,7Z,10Z,13Z,16Z,19Z)-2-lysophosphatidylcholine + Triacylglycerol (18:2(9Z,12Z)/16:0/16:1(9Z)) = Phosphatidylcholine(22:6(4Z,7Z,10Z,13Z,16Z,19Z)/16:1(9Z)) + 1,2-Diacyl-sn-glycerol(18:2(9Z,12Z)/16:0)

Names: Phospholipid: diacylglycerol acyltransferase (18:2(9Z,12Z)/16:0/16:1(9Z))

Source identifiers: BiGG PLDAGAT_LNA_PALM_HDE_PC_7_c
MetaNetX MNXR161570
